An enzyme

Reaction:
* glycolaldehyde + NAD+ + H2O = glycolate + NADH + 2 H+

Reactions in KEGG:
* Glycolaldehyde + NAD+ + H2O <=> Glycolate + NADH + H+ (R01333)

Substrates:
* glycolaldehyde; NAD+; H2O

Products:
* glycolate; NADH; H+

Pathways:
* Glyoxylate and dicarboxylate metabolism (map00630)
* Metabolic pathways (map01100)
* Microbial metabolism in diverse environments (map01120)

The enzyme described above: glycolaldehyde dehydrogenase
EC 1.2.1.21
Class: Oxidoreductases > Acting on the aldehyde or oxo group of donors > With NAD+ or NADP+ as acceptor
Systematic name: glycolaldehyde:NAD+ oxidoreductase
Also called: glycol aldehyde dehydrogenase

Orthologs:
* lactaldehyde dehydrogenase / glycolaldehyde dehydrogenase (aldA, K07248): E. coli aldA

History:
* EC 1.2.1.21 created 1972

References:
* Davies DD. The purification and properties of glycolaldehyde dehydrogenase. J Exp Bot 11:289-295 (1960)
